# Carboxypeptidase M (gene CPM, UniProt P14384, HMDBP08235, locus 12q14.3); also called CPM

Organism: Homo sapiens
EC: 3.4.17.12
Location: Cell membrane; Lipid-anchor; GPI-anchor
General function: Involved in carboxypeptidase activity
Specific function: Specifically removes C-terminal basic residues (Arg or Lys) from peptides and proteins. It is believed to play important roles in the control of peptide hormone and growth factor activity at the cell surface, and in the membrane-localized degradation of extracellular proteins
Domains: Peptidase_M14 (PF00246)

## Associated metabolites
Cobalt

## Gene Ontology
Function: cation binding; carboxypeptidase activity; metallocarboxypeptidase activity; exopeptidase activity; peptidase activity, acting on l-amino acid peptides; peptidase activity; zinc ion binding; ion binding; metal ion binding; binding; catalytic activity; hydrolase activity; transition metal ion binding
Process: macromolecule metabolic process; protein metabolic process; proteolysis; metabolic process

## References
PMID 19159218, PMID 14702039, PMID 15489334, PMID 14517339, PMID 16602701, PMID 2753907, PMID 11147789, PMID 11934264, PMID 12457462, PMID 15066430